inosine-5'-phosphate biosynthesis II (PWY-6124)

Organism: Pseudomonas aeruginosa PAO1
Source: PAMDB

Proteins:
Phosphoribosylaminoimidazole carboxylase ATPase subunit (purK, PA5425); Phosphoribosylaminoimidazole carboxylase catalytic subunit (purE, PA5426); Phosphoribosylaminoimidazole-succinocarboxamide synthase (purC, PA1013); probable lyase (PA3517); probable lyase (PA3516); Adenylosuccinate lyase (purB, PA2629); Bifunctional purine biosynthesis protein purH (purH, PA4854)

Metabolites:
H2O; IMP; 10-formyl-tetrahydrofolate; tetrahydrofolate; 5-formamido-1-(5-phospho-D-ribosyl)-imidazole-4-carboxamide; fumarate; 5-amino-1-(5-phospho-D-ribosyl)imidazole-4-carboxamide; L-aspartate; ATP; ADP; phosphate; 5%27-phosphoribosyl-4-(N-succinocarboxamide)-5-aminoimidazole; 5-amino-1-(5-phospho-D-ribosyl)imidazole-4-carboxylate; H+; 5-amino-1-(5-phospho-beta-D-ribosyl)imidazole; CO2